Zika virus infection of the placenta alters extracellular matrix proteome
Zika virus infection of the placenta alters extracellular matrix proteome. Gabriel Borges-Vélez, et al. J Mol Histol. 2022;53(2):199-214. PMC8760362, F2

Differentially expressed proteins induced by the Zika virus affect the Nuclear and Plasma Acute Phase Response Signaling Pathway. The cellular region where the differentially abundant proteins were identified for the acute phase response pathway. Proteins in red mean upregulation of the expression. A total of 14 proteins are deregulated in this pathway. These are fibronectin 1 (FN1), fibrinogen alpha chain (FGA), fibrinogen gamma chain (FGG), fibrinogen beta chain (FGB), coagulation factor II (F2), serum amyloid P component (APCS), angiotensinogen (AGT), serpin family A member 1 (SERPINA1), complement C9 (C9), inter-alpha-trypsin inhibitor heavy chain 4 (ITIH4), plasminogen (PLG), serpin family A member 3 (SERPINA3), ceruloplasmin (CP) and complement component 4 binding protein alpha (C4BP). Prediction legend, the intensity of the color red means higher upregulation of the protein. Proteins in the color orange in the diagrams were not detected by our proteomics experiments. The color orange means predicted activation of the protein or interaction leading to activation. The color yellow in the lines of the pathway means inconsistency due to downstream deregulated proteins. The protein gene name is used in the diagrams, to identify proteins look at Supplementary Table 1 gene name column. Data were analyzed through the use of IPA (QIAGEN Inc., https://www.qiagenbioinformatics.com/products/ingenuitypathway-analysis). (Color figure online)

Text mining of the figure suggests these Homo sapiens genes: MICA, AHSG, MAK, HP, GCA, APCS, KIT
